SCM3 (SGD:S000002298)
Organism: Saccharomyces cerevisiae S288C
Type: Gene Ontology causal activity model

Annotated activities:
- SCM3 has CENP-A containing nucleosome binding [mutant phenotype: PMID 21412236]
- SCM3 has CENP-A containing nucleosome binding; input CSE4 [physical interaction: PMID 21412236]
- SCM3 acts in negative regulation of ubiquitin-dependent protein catabolic process [direct assay: PMID 21070970]
- SCM3 acts in protein localization to chromosome, centromeric region [mutant phenotype: PMID 17548816]
- SCM3 acts in kinetochore assembly [mutant phenotype: PMID 17569568]
- SCM3 acts in G2/M transition of mitotic cell cycle [mutant phenotype: PMID 17548816]
- SCM3 acts in chromosome segregation [mutant phenotype: PMID 17574026]
Other statements:
- SCM3 (located in condensed chromosome, centromeric region) [direct assay: PMID 17569568]
- SCM3 (located in cytoplasm) [high throughput direct assay: PMID 14562095]
- SCM3 (located in nucleus) [high throughput direct assay: PMID 14562095]